THOC7 (Homo sapiens): relations recorded in Comparative Toxicogenomics Database
Gene-to-gene relations here were derived automatically, often by joining two papers through a shared chemical. They need not mean that one gene acts on the other.

THOC7 has its expression controlled by INS [PMID 28628672].
THOC7 has its state changed by AQP7 [PMID 11972053, 32406909]; AQP9 [PMID 11972053, 19341753, 32406909]; AS3MT [PMID 28537708, 32406909]; CTSL [PMID 23968587, 32406909]; GSTO1 [PMID 16930657, 32406909]; PNP [PMID 12928150, 19248796, 32406909]; SLCO1B1 [PMID 16479312, 32406909].
THOC7 is affected by 3-isobutyl-1-methyl-7H-xanthine [PMID 28628672]; 4,4'-sulfonyldiphenol [PMID 28628672]; CGP 52608 [PMID 28238834]; aflatoxin M1 [PMID 30928695]; aristolochic acid A [PMID 33212167]; arsenite(3-) [PMID 32406909]; atrazine [PMID 22378314]; benzo[a]pyrene [PMID 27901495]; bisphenol A [PMID 29275510, 33376534, 34947998]; copper(II) sulfate [PMID 19549813]; dexamethasone [PMID 28628672]; diuron [PMID 35967413]; ethanol [PMID 29432896]; indometacin [PMID 28628672]; methylmercury chloride [PMID 28001369]; paracetamol [PMID 21420995]; perfluorohexanesulfonic acid [PMID 25812627]; perfluorooctane-1-sulfonic acid [PMID 25812627]; perfluorooctanoic acid [PMID 25812627]; urethane [PMID 28818685].
THOC7 is in a complex with G3BP1; RORA.